# adenosine-phosphate deaminase
EC 3.5.4.17
Class: Hydrolases > Acting on carbon-nitrogen bonds, other than peptide bonds > In cyclic amidines
Systematic name: adenosine-phosphate aminohydrolase
Also called: adenylate deaminase; adenine nucleotide deaminase; adenosine (phosphate) deaminase

Reaction:
  (1) AMP + H2O = IMP + NH3
  (2) ADP + H2O = IDP + NH3
  (3) ATP + H2O = ITP + NH3

Reactions in KEGG:
  AMP + H2O <=> IMP + Ammonia (R00181)
  ADP + H2O <=> IDP + Ammonia (R00123)
  ATP + H2O <=> ITP + Ammonia (R00088)

Substrates:
  AMP; H2O; ADP; ATP

Products:
  IMP; NH3; IDP; ITP

Comment:
  Acts on AMP, ADP, ATP, NAD+ and adenosine, in decreasing order of activity. The bacterial enzyme can also accept the deoxy derivatives. cf. EC 3.5.4.6, AMP deaminase.

History:
  EC 3.5.4.17 created 1972, modified 1980, modified 2014

References:
  Su JC et al. A new adenylate deaminase from red marine alga Porphyra crispata. Biochemistry 5:536-43 (1966) PMID:5940938
  Yates MG. A non-specific adenine nucleotide deaminase from desulfovibrio desulfuricans. Biochim Biophys Acta 171:299-310 (1969) PMID:5773435
